Organism: Shewanella sp. (strain MR-4)

Member: 3-ketoacyl-CoA thiolase, gene fadA (Shewmr4_0017), UniProt Q0HPB8, EC 2.3.1.16
  an acyl-CoA + acetyl-CoA = a 3-oxoacyl-CoA + CoA [RHEA:21564]
  Location: Cytoplasm
  Function: Catalyzes the final step of fatty acid oxidation in which acetyl-CoA is released and the CoA ester of a fatty acid two carbons shorter is formed.
  Evidence for the pathway: by sequence model
Member: Fatty acid oxidation complex subunit alpha, gene fadB (Shewmr4_0018), UniProt Q0HPB7, EC 4.2.1.17, 5.1.2.3, 5.3.3.8, 1.1.1.35
  a (3S)-3-hydroxyacyl-CoA + NAD(+) = a 3-oxoacyl-CoA + NADH + H(+) [RHEA:22432]
  a (3S)-3-hydroxyacyl-CoA = a (2E)-enoyl-CoA + H2O [RHEA:16105]
  a 4-saturated-(3S)-3-hydroxyacyl-CoA = a (3E)-enoyl-CoA + H2O [RHEA:20724]
  (3S)-3-hydroxybutanoyl-CoA = (3R)-3-hydroxybutanoyl-CoA [RHEA:21760]
  a (3Z)-enoyl-CoA = a 4-saturated (2E)-enoyl-CoA [RHEA:45900]
  a (3E)-enoyl-CoA = a 4-saturated (2E)-enoyl-CoA [RHEA:45228]
  Evidence for the pathway: by sequence model
Member: 3-ketoacyl-CoA thiolase, gene fadI (Shewmr4_1407), UniProt Q0HKD2, EC 2.3.1.16
  an acyl-CoA + acetyl-CoA = a 3-oxoacyl-CoA + CoA [RHEA:21564]
  Location: Cytoplasm
  Evidence for the pathway: by sequence model
Member: Fatty acid oxidation complex subunit alpha, gene fadJ (Shewmr4_1408), UniProt Q0HKD1, EC 4.2.1.17, 5.1.2.3, 1.1.1.35
  a (3S)-3-hydroxyacyl-CoA = a (2E)-enoyl-CoA + H2O [RHEA:16105]
  a 4-saturated-(3S)-3-hydroxyacyl-CoA = a (3E)-enoyl-CoA + H2O [RHEA:20724]
  a (3S)-3-hydroxyacyl-CoA + NAD(+) = a 3-oxoacyl-CoA + NADH + H(+) [RHEA:22432]
  (3S)-3-hydroxybutanoyl-CoA = (3R)-3-hydroxybutanoyl-CoA [RHEA:21760]
  Location: Cytoplasm
  Evidence for the pathway: by sequence model

Pathway: fatty acid beta-oxidation (lipid metabolism) in Shewanella sp. (strain MR-4).
